MNXR181302: alcohol dehydrogenase [NAD(P)+]

Reaction: (+)-trans-verbenol + NADP(+) = (R)-(+)-citronellal + NADPH
Not balanced or not checked.
Compounds:
- (+)-trans-verbenol (MNXM30173; metacycM:CPD-8833), C10H16O, charge 0, SMILES CC1=C[C@H](O)[C@@H]2C[C@H]1C2(C)C
- NADP(+) (MNXM5; chebi:58349), C21H25N7O17P3, charge -3, SMILES NC(=O)C1=CC=C[N+]([C@@H]2O[C@H](COP(=O)([O-])OP(=O)([O-])OC[C@H]3O[C@@H](N4C=NC5=C4N=CN=C5N)[C@H](OP(=O)([O-])[O-])[C@@H]3O)[C@@H](O)[C@H]2O)=C1
- (R)-(+)-citronellal (MNXM5387; chebi:299), C10H18O, charge 0, SMILES CC(C)=CCC[C@@H](C)CC=O
- NADPH (MNXM738702; chebi:57783), C21H26N7O17P3, charge -4, SMILES NC(=O)C1=CN([C@@H]2O[C@H](COP(=O)([O-])OP(=O)([O-])OC[C@H]3O[C@@H](N4C=NC5=C4N=CN=C5N)[C@H](OP(=O)([O-])[O-])[C@@H]3O)[C@@H](O)[C@H]2O)C=CC1
EC numbers: 1.1.1.71 (alcohol dehydrogenase [NAD(P)(+)])

The same reaction in each source database:
- ModelSEED rxn35967 (alcohol dehydrogenase [NAD(P)+]; ALCOHOL-DEHYDROGENASE-NADP+-RXN.c.metaexp.CPD-12885_CPD-8833_NADP_NADPH; alcohol dehydrogenase [NAD(P)]; alcohol:NAD(P)+ oxidoreductase; aldehyde reductase (NADPH/NADH); retinal reductase): NADP + 3 H+ + (+)-trans-verbenol = NADPH + (R)-(+)-Citronellal
